Receptor: Nrp2+Plxna3
Organism: Mus musculus

Ligands in cell-cell communication lists:
- Sema3b (Semaphorin-3B): listed by CellChatDB v2, LIANA mouse consensus; SEMA3 signalling; secreted signaling; PMID 27533782
- Sema3c (Semaphorin-3C): listed by CellChatDB v2, LIANA mouse consensus; SEMA3 signalling; secreted signaling; PMID 27533782
- Sema3d (Semaphorin-3D): listed by CellChatDB v2, LIANA mouse consensus; SEMA3 signalling; secreted signaling; PMID 27533782
- Sema3f (Semaphorin-3F): listed by CellChatDB v2, LIANA mouse consensus; SEMA3 signalling; secreted signaling; PMID 27533782
- Sema3g (Semaphorin-3G): listed by CellChatDB v2, LIANA mouse consensus; SEMA3 signalling; secreted signaling; PMID 27533782